# Arginine aspartate
KEGG drug D07574
Also called: Sargenor (TN)

Properties
- Formula: C6H14N4O2. C4H7NO4
- Exact mass: 307.1492
- Mol weight: 307.30

Efficacy
- Supplement (amino acid)

Cross-references
- CAS: 7675-83-4
- PubChem: 51091892
- LigandBox: D07574
- NIKKAJI: J311.350G
